MNXR200329: D-nopaline dehydrogenase

Reaction: L-asparagine + 2-oxoglutarate + H(+) + NADPH = succinamopine + NADP(+) + H2O
Mass and charge balanced.
Compounds:
- L-asparagine (MNXM1107821; chebi:58048), C4H8N2O3, charge 0, SMILES NC(=O)C[C@H]([NH3+])C(=O)[O-]
- 2-oxoglutarate (MNXM1368744; chebi:16810), C5H4O5, charge -2, SMILES O=C([O-])CCC(=O)C(=O)[O-]
- H(+) (MNXM1; mnx:PROTON), H, charge 1, SMILES [H+]
- NADPH (MNXM738702; chebi:57783), C21H26N7O17P3, charge -4, SMILES NC(=O)C1=CN([C@@H]2O[C@H](COP(=O)([O-])OP(=O)([O-])OC[C@H]3O[C@@H](N4C=NC5=C4N=CN=C5N)[C@H](OP(=O)([O-])[O-])[C@@H]3O)[C@@H](O)[C@H]2O)C=CC1
- succinamopine (MNXM1560042; metacycM:CPD-26416), C9H12N2O7, charge -2, SMILES NC(=O)C[C@H]([NH2+][C@H](CCC(=O)[O-])C(=O)[O-])C(=O)[O-]
- NADP(+) (MNXM5; chebi:58349), C21H25N7O17P3, charge -3, SMILES NC(=O)C1=CC=C[N+]([C@@H]2O[C@H](COP(=O)([O-])OP(=O)([O-])OC[C@H]3O[C@@H](N4C=NC5=C4N=CN=C5N)[C@H](OP(=O)([O-])[O-])[C@@H]3O)[C@@H](O)[C@H]2O)=C1
- H2O (WATER; mnx:WATER), H2O, charge 0, SMILES [H]O[H]
EC numbers: 1.5.1.19 (D-nopaline dehydrogenase)

The same reaction in each source database:
- MetaCyc RXN-23848: succinamopine + NADP+ + H2O <= L-asparagine + 2-oxoglutarate + NADPH + H+
